# C1x-C2x:*-*:C1x+N1x-C1x+N2x; N1x-N2x:*-*:C1x+C1y-C2x+C1y
KEGG reaction class RC00083 (atom-type changes at the reaction centre, the different atoms and the matched atoms)

## Substrate-product pairs
- L-Pipecolate / (S)-2,3,4,5-Tetrahydropyridine-2-carboxylate
- L-Proline / (S)-1-Pyrroline-5-carboxylate

## Reactions
- L-Pipecolate + Acceptor <=> (S)-2,3,4,5-Tetrahydropyridine-2-carboxylate + Reduced acceptor (R02206)
- (S)-2,3,4,5-Tetrahydropyridine-2-carboxylate <=> L-Pipecolate (R08414)
- L-Proline + FAD <=> (S)-1-Pyrroline-5-carboxylate + FADH2 (R10507)
- L-Proline + NADP+ <=> (S)-1-Pyrroline-5-carboxylate + NADPH + H+ (R01251)
- L-Proline + Quinone <=> (S)-1-Pyrroline-5-carboxylate + Hydroquinone (R01253)
- L-Pipecolate + FAD <=> FADH2 + (S)-2,3,4,5-Tetrahydropyridine-2-carboxylate (R02205)
- L-Proline + NAD+ <=> (S)-1-Pyrroline-5-carboxylate + NADH + H+ (R01248)
- L-Pipecolate + Oxygen <=> (S)-2,3,4,5-Tetrahydropyridine-2-carboxylate + Hydrogen peroxide (R02204)

## Pathways
- Lysine degradation (rn00310)
- Arginine and proline metabolism (rn00330)
- Carbapenem biosynthesis (rn00332)
- Tropane, piperidine and pyridine alkaloid biosynthesis (rn00960)
- Metabolic pathways (rn01100)
- Biosynthesis of secondary metabolites (rn01110)
- Microbial metabolism in diverse environments (rn01120)
- Biosynthesis of amino acids (rn01230)

## Orthologs
- pyrroline-5-carboxylate reductase [EC:1.5.1.2] (K00286)
- sarcosine oxidase / L-pipecolate oxidase [EC:1.5.3.1 1.5.3.7] (K00306)
- proline dehydrogenase [EC:1.5.5.2] (K00318)
- RHH-type transcriptional regulator, proline utilization regulon repressor / proline dehydrogenase / delta 1-pyrroline-5-carboxylate dehydrogenase [EC:1.5.5.2 1.2.1.88] (K13821)
- carbapenem biosynthesis protein, putative proline dehydrogenase [EC:1.5.-.-] (K18318)
- carbapenem biosynthesis protein CpmE (K18319)
- L-pipecolate oxidase (K26065)
